SynGO synapse annotation of RAB11A
GO-CAM causal activity model. Organism: Homo sapiens.
Rationale: Fig.2: "Recycling Endosome Transport into Dendritic Spines Depends Actin and on MT Dynamics" - Literal: "We frequently observed Rab11 vesicles containing GFP-GluA2 in dendritic spines (Figure 2A; Movie S2). Under basal conditions, GFP-GluA2-positive Rab11 vesicles moved in and out of spines (Figures 2B and S2A). The recycling endosomes that entered spines did not necessarily emerge from immobile storage sites near the spine base, but frequently moved from distant dendritic regions". Experimental description: - "Primary hippocampal cultures were prepared from embryonic day 18 (E18) rat brains" - The localization of Rab11a is tracked via overexpressed Rab11a provided by the Hoogenraad lab. The Hoogenraad lab was contacted for species information (Casper Hoogenraad [[e-mail address]]; Harold MacGillavry [[e-mail address]], dd 12/12/2017). Authors answered: "Beste Pirm, we gebruiken human Rab11a in deze paper. Groeten Casper" - Annotation was made against human species
Gene products: RAB11A

Annotated activities:
1. activity of RAB11A [cell-based assay, confocal microscopy, over expression analysis: PMID 26565907]
   occurs in: postsynaptic recycling endosome (part of glutamatergic synapse (part of hippocampal formation)) [PMID 26565907]